EC 5.4.99.45: tRNA pseudouridine38/39 synthase (BRENDA)
Reaction: tRNA uridine38/39 = tRNA pseudouridine38/39
Class: Isomerases > Intramolecular transferases > Transferring other groups
Synonyms: Deg1, Deg1p, mPus3p, pseudouridine synthase 3, Pus3p

Lecointe, F.; Simos, G.; Sauer, A.; Hurt, E.; Motorin, Y.; Grosjean, H. Characterization of yeast protein Deg1 as pseudouridine synthase (pus3) catalyzing the formation of psi 38 and psi 39 in tRNA anticodon loop (1998), J. Biol. Chem., 273, 1316-1323.
Organisms: Saccharomyces cerevisiae
Protein: DEG1 (P31115)
Natural substrates and products: tRNA uridine38 -> tRNA pseudouridine38; tRNA uridine39 -> tRNA pseudouridine39
Function: malfunction (disruption of the DEG1 gene is not lethal but reduces considerably the yeast growth rate, especially at an elevated temperature, 37 °C)
Localisation: cytoplasm; nucleus
Temperature optimum: 30 °C (activity of yeast extract and purified yeast enzyme); 37 °C (activity of Escherichia coli extract)
Cloning: expression in Escherichia coli
Names used: Deg1p; Pus3p

Lecointe, F.; Namy, O.; Hatin, I.; Simos, G.; Rousset, J-P.; Grosjean, H. Lack of pseudouridine 38/39 in the anticodon arm of yeast cytoplasmic tRNA decreases in vivo recoding efficiency (2002), J. Biol. Chem., 277, 30445-30453.
Organisms: Saccharomyces cerevisiae
Protein: DEG1 (P31115)
Natural substrates and products: tRNA uridine38 -> tRNA pseudouridine38; tRNA uridine39 -> tRNA pseudouridine39
Function: malfunction (deletion of the PUS3 gene has an effect on the efficiency of the translation process. Reduced readthrough efficiency of each stop codon by natural nonsense suppressor tRNAs)
Variants: D151A (inactive mutant)

Chen, J.; Patton, J.R. Pseudouridine synthase 3 from mouse modifies the anticodon loop of tRNA (2000), Biochemistry, 39, 12723-12730.
Organisms: Mus musculus
Protein: Pus3 (Q9JI38)
Natural substrates and products: tRNA uridine39 -> tRNA pseudouridine39 (with tRNA substrates from both yeast and humans, uridines at position 39 are modified to pseudouridine. In a tRNA substrate with a uridine at position 38 (human tRNALeu), there is very slight formation of pseudouridine at that position after incubation with mPus3p)
Names used: mPus3p; pseudouridine synthase 3

Hepfer, C.E.; Arnold-Croop, S.; Fogell, H.; Steudel, K.G.; Moon, M.; Roff, A.; Zaikoski, S.; Rickman, A.; Komsisky, K.; Harbaugh, D.L.; Lang, G.I.; Keil, R.L. DEG1, encoding the tRNA:pseudouridine synthase Pus3p, impacts HOT1-stimulated recombination in Saccharomyces cerevisiae (2005), Mol. Genet. Genomics, 274, 528-538.
Organisms: Saccharomyces cerevisiae
Protein: DEG1 (P31115)
Natural substrates and products: tRNA uridine38 -> tRNA pseudouridine38 (the enzyme modifies the anticodon arm of transfer RNA at positions 38 and 39 by catalyzing the conversion of uridine to pseudouridine); tRNA uridine39 -> tRNA pseudouridine39 (the enzyme modifies the anticodon arm of transfer RNA at positions 38 and 39 by catalyzing the conversion of uridine to pseudouridine)
Substrates and products: tRNA uridine38 -> tRNA pseudouridine38; tRNA uridine39 -> tRNA pseudouridine39
Function: physiological function (Pus3p is unique in its ability to modulate frameshifting and readthrough events during translation. This aspect of its activity may be responsible for HOT1 recombination phenotypes observed in deg1 mutants)
Names used: Deg1; Pus3p

Klassen, R.; Schaffrath, R. Role of pseudouridine formation by Deg1 for functionality of two glutamine isoacceptor tRNAs (2017), Biomolecules, 7, pii: E8 .
Organisms: Saccharomyces cerevisiae, Saccharomyces cerevisiae ATCC 204508 / S288c / BY4741
Protein: DEG1 (P31115) [Saccharomyces cerevisiae, Saccharomyces cerevisiae ATCC 204508 / S288c / BY4741]
Natural substrates and products: tRNA uridine38/39 -> tRNA pseudouridine38/39 [Saccharomyces cerevisiae, Saccharomyces cerevisiae ATCC 204508 / S288c / BY4741]
Function: malfunction (loss of Deg1/Pus3 and concomitant elimination of pseudouridine in tRNA at positions 38 and 39 (Psi38/39) specifically impairs the function of tRNAGln UUG under conditions of temperature-induced downregulation of wobble uridine thiolation in budding yeast. In the tRNATyr GPspiA variant SUP4, UAA read-through is enabled due to an anticodon mutation (UPsiA), whereas sup70-65 is a mutant form of tRNAGln CUG (SUP70) that mediates UAG decoding due to a mutation of the anticodon-loop closing base pair (G31:C39 to A31:C39). While SUP4 function is unaltered in deg1/pus3 mutants, the ability of sup70-65 to mediate non-sense suppression and to complement a genomic deletion of the essential SUP70 gene is severely compromised. Differential suppression of growth defects in deg1 mutants by multi-copy SUP70 or tQ(UUG). Phenotypic effects of DEG1 deletion may be rescuable by overexpression of tRNAGln UUG, since this is the major Gln isoacceptor and consequently more important for overall translation as compared to the minor tRNAGln CUG) [Saccharomyces cerevisiae]; physiological function (in yeast, Deg1 dependent formation of Psi occurs in a majority of tRNAs either at position 38 or 39. Psi38 is most important for tRNAGln UUG function under heat stress but becomes crucial for tRNAGln CUG as well when the anticodon loop is destabilized by the sup70-65 mutation. Thus, Psi38/39 may protect the anticodon loop configuration from disturbances by loss of other modifications or base changes. Deg1-mediated Psi39 in itself does not detectably impact on the function of SUP4 in non-sense suppression in two different read-through contexts. Role of Psi38/39 for non-sense suppression for SUP4 or SUP70-65) [Saccharomyces cerevisiae]
Variants: the thermosensitive growth phenotype of deg1 mutants is specifically suppressible by overexpression of tRNAGln UUG but not tRNAGln CUG or any other tRNA carrying U38 or U39, which is modified by Deg1 to Psi, with clear suppression of deg1-induced thermosensitivity by multicopy tRNAGln UUG but not tRNAGln CUG or other tester tRNAs. Rescue by multicopy tRNAGln UUG is clearly incomplete as growth at 39°C is not fully restored to wild-type levels. Negative genetic interactions between DEG1, Elongator and URM1 can be extended to conditions of TORC1 inhibition, rapamycin sensitivity of deg1, urm1 and elp3 single and all possible double mutant combinations, overview. Deletion of the DEG1 gene in strain W303-1B and score of adenine auxotrophy as well as color colony in direct comparison with an elp3 mutant that is known to affect SUP4-mediated read-through [Saccharomyces cerevisiae]
Names used: Deg1 [Saccharomyces cerevisiae]; PUS3 [Saccharomyces cerevisiae]; PUS3/DEG1 [Saccharomyces cerevisiae]